Caption: Schematic illustration of the germination pathway in Avena fatua seeds and possible mechanisms for its inhibition via terpenoid compounds
Paper: Monoterpenoids from Artemisia austriaca essential oil disrupt hormone‐mediated reserve mobilization to suppress Avena fatua seed germination. Mohammad Pouresmaeil, et al. Pest Manag Sci. 2025 Jul 15;81(10). PMC12441771, F9
Pathway figure: Monoterpenoids from Artemisia austriaca essential oil disrupt hormone‐mediated reserve mobilization to suppress Avena fatua seed germination
